MNXR178715: TRANS-RXNAVI-26433.ce.brachyexp.CPD-10224_CPD-10224

Reaction: kanosamine [side 1] = kanosamine [side 2]
Mass and charge balanced. Transport between compartments.
Compounds:
- kanosamine (MNXM1370350; chebi:72732), C6H14NO5, charge 1, SMILES [NH3+][C@H]1[C@H](O)[C@@H](CO)OC(O)[C@@H]1O

The same reaction in each source database:
- ModelSEED rxn29379 (TRANS-RXNAVI-26433.ce.brachyexp.CPD-10224_CPD-10224): Kanosamine [outside] = Kanosamine [inside]
